Phosphatidylethanolamine transport by ABCB1 (Human)
Organism: Homo sapiens
Type: Gene Ontology causal activity model

Activities:
1. phosphatidylethanolamine floppase activity, enabled by ABCB1 [direct assay: PMID 8898203]
   1,2-diacyl-sn-glycero-3-phosphoethanolamine zwitterion (located in cytoplasmic side of apical plasma membrane) => 1,2-diacyl-sn-glycero-3-phosphoethanolamine zwitterion (located in external side of apical plasma membrane) [PMID 34597626, PMID 8898203]
   occurs in: apical plasma membrane (part of epithelial cell) [PMID 31571164]
   part of: phospholipid translocation [PMID 8898203]

Gene products: ABCB1